Target: MYOT
Organism: Homo sapiens
Identifier: Q9UBF9
Protein name: Myotilin

Regulation collected from pathway and interaction resources:
- AR (Androgen receptor) regulates transcription of MYOT [HTRIdb; PMID 20610535]
- Binding partners, no direction known: ACTN1 [BioGRID, HPRD, SPIKE; PMID 12499399, 10369880, 16713569]; FLNC [HPRD, Lit-BM-17, SPIKE; PMID 11038172, 17145710]; LRP12 [HPRD, SPIKE; PMID 12809483, 17145710]; MYOT [HINT, HPRD; PMID 10369880, 11038172]; TRIM63 [HINT, Lit-BM-17; PMID 15967462, 18157088]

Intercellular roles and location: intracellular, plasma membrane, transmembrane